The Agrobacterial VirE2 Target Host Cell Membrane Anion Channel (VirE2) Family (TC 1.C.55)

Transporter Classification Database family. Class 1: Channels/Pores; subclass 1.C: Pore-Forming Toxins (Proteins and Peptides).

Agrobacteria transfer T-DNA from their own cytoplasm directly into the cytoplasm of a host plant cell. The T-DNA is single stranded and forms a complex with two bacterial proteins, VirD2 and VirE2. VirE2 protects the DNA from degradation, but has also been shown to insert into artificial membranes to form channels. The channels are voltage gated, anion selective, and single strand DNA-specific. They can facilitate the transport of single stranded DNA through membranes. VirE2 is thus a DNA transporter.

VirE2 does not exhibit regions of striking hydrophobicity, but it is predicted to exhibit a preponderance of β-structure, much with amphipathic character. It may therefore insert as a β-barrel. It lacks homologues in genuses outsides of the agrobacteria.

VirE2 is crucial for the transfer of single-stranded DNA (ssDNA) from Agrobacterium tumefaciens to the nucleus of the plant host cell. The native form of VirE2 in Agrobacterium's cytoplasm is in complex with its specific chaperone, VirE1. The VirE1VirE2 complex both binds ssDNA and forms channels. The affinity of the VirE1VirE2 complex for ssDNA is slightly reduced compared with VirE2. Upon binding of VirE1VirE2 to ssDNA, similar helical structures to those reported for the VirE2-ssDNA complex are observed by electron microscopy (Duckely et al., 2005). The VirE1VirE2 complex can release VirE1 once the VirE2-ssDNA complexes assembled. The VirE1VirE2 complex associates with all kinds of lipids, and black lipid membrane experiments reveal ability of the VirE1VirE2 complex to form channels. These channels displayed a conductance that is a third of the conductance of VirE2 channels. Thus, binding of VirE1 to VirE2 does not inhibit VirE2 functions (Duckely et al., 2005).

The transport reaction believed to be catalyzed by oligomeric VirE2 is:

DNA and anions (out) DNA and anions (in).